# SSY1 regulon (part 2 of 2)

Organism: Candida albicans SC5314
Source: YEASTRACT+
Targets: 3735 genes: 0 with DNA binding evidence, 3735 with expression evidence, 0 with both
Sign: positive means that the factor raises the gene's expression

ZDS1, ZUO1, tH(GUG)3

RNA-seq analysis - WT vs TF Deletion (indirect evidence; PMID 32094252). Strain SC5314. Condition: Grown on YNBA supplemented with casamino acids for 1 h at 37°C in a shaking incubator (180 rpm). Transcription factor gene deletion. Genes negatively regulated (1646):
AAP1, AAT1, AAT21, ABC1, ABP1, ACF2, ACH1, ACO2, ACS1, ADH1, ADH2, ADH3, ADH4, ADH5, ADP1, ADR1, AGT1, AGA1, AGC1, AHA1, AHP1, AHP2, AKL1, ALD6, ALK2,
ALK6, ALK8, ALR1, ALS2, ALS4, ALS7, ALT1, AMO1, AMO2, AMS1, ANT1, AOX1, APC1, APE3, APG7, APL5, APM4, APN1, APR1, APS3, AQY1, ARA1, ARE2, ARG1, ARG11,
ARG2, ARG3, ARG4, ARG5,6, ARG8, ARG81, ARH2, ARO1, ARO10, ARO2, ARO3, ARO4, ARO8, ARO80, ARO9, ARR3, ASH2, ASK1, ASN1, ASR1, ASR2, ASR3, ATC1, ATF1, ATG1,
ATG15, ATG9, ATM1, ATO1, ATO10, ATO5, ATO6, AUT7, AVT4, AVT7, AXL1, AYR2, BAT21, BAT22, BBC1, BCY1, BET4, BGL22, BIO32, BLM3, BLP1, BMT6, BMT7, BMT8, BNR1,
BOI2, BPH1, BRO1, BTS1, BUB1, BUB3, BUD14, BUD5, BUL1, BUL4, C1_00030C_A, C1_00190C_A, C1_00310W_A, C1_00410C_A, C1_00530C_A, C1_00570C_A, C1_00580W_A, C1_00630W_A, C1_00830W_A, C1_00860W_A, C1_01040W_A, C1_01080W_A, GAC1, C1_01190C_A, C1_01220C_A,
C1_01340C_A, C1_01360C_A, C1_01400C_A, C1_01540W_A, C1_01610C_A, C1_01630W_A, C1_01750W_A, NRI2, C1_01890C_A, C1_02020W_A, C1_02060W_A, C1_02100W_A, C1_02220C_A, C1_02270C_A, C1_02370C_A, C1_02390W_A, C1_02470W_A, PMP5, C1_02780W_A, C1_02800W_A, ATG17, C1_02970W_A, TCB3, C1_03120W_A, C1_03150C_A,
C1_03260W_A, C1_03270W_A, C1_03330C_A, C1_03430W_A, SIP3, C1_03460C_A, C1_03510C_A, C1_03690W_A, C1_03870C_A, C1_03910C_A, C1_03990W_A, IFD1, RPN13, C1_04270C_A, C1_04350C_A, C1_04460C_A, C1_04560W_A, NEO1, C1_04700C_A, C1_04940C_A, C1_04960C_A, C1_05120W_A, C1_05200C_A, C1_05250W_A, C1_05330C_A,
C1_05370C_A, C1_05440C_A, C1_05450W_A, C1_05520W_A, C1_05540C_A, C1_05670W_A, C1_05830W_A, C1_05890W_A, C1_05930C_A, C1_05980W_A, C1_05990C_A, C1_06350W_A, C1_06390W_A, C1_06400C_A, C1_06620C_A, C1_06660W_A, KIN28, C1_06750W_A, C1_06860W_A, C1_06910C_A, C1_06970C_A, RTT102, C1_07150W_A, C1_07360W_A, C1_07390W_A,
C1_07640C_A, C1_07810C_A, C1_07840W_A, C1_07850C_A, C1_07860W_A, OSH2, C1_08240C_A, C1_08390C_A, C1_08490W_A, C1_08530W_A, C1_08780W_A, C1_08860C_A, C1_08890C_A, C1_08900W_A, C1_09000W_A, C1_09060C_A, C1_09110W_A, MNN47, C1_09240C_A, C1_09300C_A, C1_09310C_A, C1_09340C_A, C1_09440W_A, C1_09470C_A, C1_09520C_A,
C1_09540W_A, C1_09550W_A, C1_09610W_A, C1_09770W_A, C1_09840C_A, C1_09980C_A, HNV1, C1_10060C_A, C1_10080W_A, C1_10090C_A, C1_10140C_A, C1_10170W_A, C1_10230C_A, C1_10240C_A, C1_10280C_A, C1_10310W_A, C1_10340W_A, C1_10360C_A, C1_10420C_A, GPC1, C1_10570C_A, TCB1, C1_10710C_A, C1_10730W_A, C1_10920W_A,
C1_11080W_A, C1_11150W_A, C1_11200W_A, C1_11260C_A, C1_11270W_A, C1_11370C_A, C1_11510C_A, C1_11570W_A, C1_11610C_A, C1_11620W_A, C1_11670W_A, YSF3, C1_11690W_A, C1_11890W_A, C1_11950W_A, C1_12090C_A, C1_12140W_A, C1_12150C_A, C1_12630C_A, C1_12800W_A, RIB7, C1_12840W_A, C1_12880C_A, C1_12910W_A, C1_12930C_A,
C1_12950W_A, C1_13240W_A, C1_13250W_A, C1_13390W_A, C1_13430C_A, C1_13590W_A, C1_13650C_A, SMF13, C1_14020W_A, C1_14030W_A, C1_14050C_A, C1_14060W_A, C1_14170W_A, C1_14180W_A, C1_14320C_A, AEP3, RPN11, C2_00180C_A, C2_00350W_A, C2_00390C_A, C2_00420W_A, C2_00510W_A, C2_00540W_A, C2_00550W_A, C2_00640W_A,
C2_00650W_A, C2_00690W_A, C2_00740C_A, C2_00760C_A, C2_00770W_A, C2_00860C_A, C2_00880W_A, C2_00940W_A, C2_01190C_A, C2_01310W_A, C2_01450C_A, C2_01540W_A, C2_01650W_A, C2_01660C_A, C2_01870C_A, C2_01900C_A, C2_01910W_A, C2_02020W_A, C2_02040W_A, C2_02110C_A, ZRT3, C2_02230C_A, C2_02360C_A, C2_02410W_A, VAM6,
C2_02490C_A, C2_02500W_A, C2_02520W_A, BNA32, C2_02650C_A, C2_02660W_A, ECS3, C2_02840C_A, C2_02910W_A, C2_02920W_A, BNA31, C2_03150C_A, C2_03170W_A, C2_03290W_A, C2_03360W_A, C2_03500W_A, C2_03550C_A, MNN42, C2_03700W_A, C2_03760C_A, C2_03910C_A, C2_04000C_A, C2_04130W_A, C2_04400W_A, C2_04480W_A,
C2_04830W_A, C2_05050C_A, C2_05060C_A, C2_05130W_A, C2_05380W_A, C2_05570C_A, C2_05770W_A, C2_05810W_A, C2_05860C_A, C2_05990C_A, C2_06030W_A, C2_06260W_A, C2_06510W_A, C2_06530W_A, SKY2, C2_06710W_A, C2_06740W_A, C2_06780C_A, C2_06890C_A, C2_06990W_A, C2_07020C_A, HSH49, ZTA1, C2_07080C_A, C2_07110C_A,
C2_07140W_A, C2_07240C_A, C2_07250C_A, C2_07270W_A, C2_07440C_A, C2_07580W_A, C2_07610C_A, C2_07620W_A, C2_07630C_A, C2_07760W_A, C2_07860W_A, C2_07870C_A, C2_07910C_A, C2_08170W_A, C2_08260W_A, C2_08320C_A, C2_08330W_A, C2_08390W_A, C2_08460C_A, C2_08520C_A, C2_08540C_A, C2_08690C_A, C2_08720W_A, C2_08750W_A, C2_08770C_A,
FPK1, RPN12, C2_08960C_A, C2_09000C_A, C2_09030W_A, C2_09070C_A, C2_09280C_A, C2_09480W_A, C2_09590C_A, C2_09600C_A, C2_09710C_A, C2_09800C_A, C2_09810C_A, C2_09820W_A, C2_09860C_A, C2_09880C_A, C2_09930W_A, C2_09980W_A, C2_10000C_A, C2_10050W_A, ECS1, C2_10170C_A, MET32, C2_10300C_A, C2_10470C_A,
C2_10600W_A, C2_10630W_A, C2_10650W_A, C2_10670W_A, C2_10810W_A, C2_10870W_A, C3_00050C_A, C3_00130C_A, C3_00210C_A, C3_00230C_A, C3_00380C_A, C3_00400C_A, C3_00640W_A, C3_00680C_A, C3_00830C_A, EIS1, C3_00910W_A, C3_01060W_A, C3_01130C_A, C3_01190C_A, C3_01220W_A, C3_01230C_A, C3_01280W_A, C3_01310W_A, C3_01420C_A,
C3_01540W_A, C3_01620W_A, SCM3, C3_01900C_A, C3_02060W_A, C3_02070C_A, C3_02080W_A, C3_02090C_A, C3_02120W_A, C3_02140C_A, C3_02340W_A, C3_02390W_A, C3_02410C_A, C3_02660W_A, C3_02670W_A, C3_02750W_A, C3_02760C_A, C3_02770C_A, C3_02850C_A, C3_02870C_A, C3_02990C_A, C3_03080W_A, C3_03150W_A, C3_03230C_A, C3_03370C_A,
C3_03380W_A, C3_03410C_A, C3_03430C_A, C3_03440C_A, C3_03670W_A, C3_03690W_A, C3_03760W_A, C3_03980C_A, C3_04130W_A, C3_04330C_A, C3_04540C_A, C3_04720C_A, C3_04740C_A, C3_04750W_A, C3_04800C_A, C3_04920C_A, C3_05110W_A, C3_05320W_A, C3_05330C_A, C3_05360C_A, C3_05410W_A, C3_05430W_A, C3_05550C_A, C3_05750C_A, C3_05900W_A,
HAL3, C3_06040W_A, C3_06110C_A, C3_06140W_A, C3_06150W_A, C3_06490W_A, C3_06630W_A, C3_06640W_A, C3_06710W_A, C3_06730W_A, C3_06810W_A, TAF12, C3_06860C_A, IML3, C3_06920W_A, C3_06940W_A, C3_07070C_A, C3_07170C_A, DRS2, C3_07280C_A, C3_07380W_A, C3_07430W_A, C3_07450C_A, C3_07540C_A, C3_07590W_A,
RAD4, C3_07670W_A, C3_07760C_A, C4_00080C_A, C4_00100C_A, C4_00320C_A, C4_00500W_A, C4_00680W_A, C4_00700C_A, C4_00910C_A, C4_00920C_A, C4_00950C_A, C4_01120C_A, C4_01300W_A, C4_01340W_A, C4_01420W_A, C4_01510W_A, C4_01560C_A, TAP42, ATG11, C4_01830C_A, C4_02040W_A, C4_02080W_A, C4_02150C_A, C4_02190C_A,
C4_02200C_A, C4_02210W_A, HQD2, C4_02330C_A, C4_02340W_A, PRE7, SLX4, CAC1, C4_02620C_A, C4_02660W_A, C4_02670W_A, C4_02700W_A, C4_02720C_A, C4_02740W_A, C4_02860W_A, C4_02920W_A, C4_02930W_A, C4_03000C_A, MGM1, C4_03050C_A, C4_03080W_A, C4_03150W_A, C4_03160C_A, C4_03310C_A, C4_03370C_A,
C4_03600C_A, C4_03710C_A, C4_03810W_A, C4_03860C_A, C4_03870C_A, C4_03920W_A, C4_03950C_A, C4_03960W_A, C4_03990C_A, C4_04020C_A, C4_04090C_A, C4_04140W_A, C4_04180C_A, C4_04230W_A, C4_04240C_A, C4_04250W_A, C4_04270W_A, C4_04330C_A, C4_04400C_A, OMA1, C4_04600C_A, C4_04620C_A, C4_04670C_A, C4_04750W_A, C4_04990C_A,
C4_05000W_A, C4_05160C_A, C4_05340W_A, C4_05350W_A, C4_05440C_A, C4_05580C_A, C4_05590W_A, SEG1, C4_05730W_A, C4_05800C_A, C4_05870C_A, C4_05900C_A, C4_05970W_A, C4_05980C_A, REV1, C4_06200W_A, C4_06370C_A, SYF1, C4_06420W_A, C4_06640C_A, C4_06650W_A, C4_06660W_A, C4_06670W_A, C4_06690C_A, C4_06710W_A,
C4_06730C_A, C4_06860C_A, C4_06910W_A, C4_06940C_A, C4_06950W_A, C4_06960W_A, C4_07020C_A, C4_07080C_A, C4_07220C_A, C5_00100C_A, C5_00140C_A, EIP1, C5_00580W_A, C5_00600C_A, C5_00610C_A, C5_00750C_A, C5_00760W_A, C5_00780C_A, SET5, C5_01260W_A, C5_01310W_A, C5_01350W_A, C5_01420W_A, C5_01470C_A, C5_01560C_A,
C5_01880C_A, C5_01890W_A, INP54, C5_01930W_A, C5_01960C_A, C5_02110W_A, C5_02220C_A, PRE4, BUD32, C5_02450W_A, C5_02500C_A, C5_02510C_A, C5_02560C_A, C5_02690W_A, HIR2, C5_02780W_A, C5_02830W_A, SPT8, SNU66, RUT1, C5_03470C_A, C5_03490C_A, C5_03510C_A, C5_03560W_A, C5_03670C_A,
C5_03690W_A, C5_03710C_A, C5_03730W_A, C5_03740W_A, C5_03810C_A, C5_03940C_A, C5_04030W_A, C5_04050W_A, CWC25, C5_04120C_A, C5_04150C_A, C5_04260W_A, C5_04360C_A, C5_04470C_A, C5_04480C_A, C5_04710W_A, C5_04870W_A, C5_04940W_A, C5_04960W_A, C5_05060C_A, C5_05070W_A, C5_05180W_A, PSY4, C5_05350W_A, C5_05360C_A,
C5_05440C_A, C6_00080C_A, C6_00250W_A, C6_00540W_A, C6_00680C_A, C6_00700C_A, C6_00710W_A, C6_00760W_A, C6_00800C_A, GPX31, AIP5, C6_00930C_A, C6_00980C_A, C6_01300W_A, C6_01450C_A, C6_01490C_A, GBU1, C6_01850W_A, C6_01920C_A, C6_02020C_A, C6_02030C_A, C6_02200C_A, C6_02230W_A, C6_02410W_A, C6_02430W_A,
C6_02450W_A, C6_02560W_A, C6_02650C_A, C6_02660C_A, C6_02790C_A, C6_02800W_A, C6_02930W_A, C6_02950C_A, C6_02970C_A, C6_02990W_A, C6_03050C_A, C6_03180C_A, C6_03240W_A, C6_03280W_A, C6_03290W_A, C6_03300C_A, C6_03310W_A, C6_03320W_A, C6_03330C_A, C6_03360C_A, C6_03530C_A, C6_03540W_A, C6_03590C_A, C6_03600C_A, C6_03620C_A,
C6_03780C_A, C6_03800C_A, PHO80, C6_03880W_A, C6_03990C_A, C6_04120C_A, C6_04470C_A, C6_04510C_A, C6_04550C_A, C6_04650W_A, C7_00200W_A, C7_00240W_A, C7_00260C_A, C7_00270W_A, C7_00770W_A, C7_00790W_A, C7_00850W_A, GDA100, C7_00880C_A, C7_01040C_A, MSC3, C7_01100C_A, C7_01150W_A, C7_01170C_A, MDM12,
C7_01270C_A, C7_01320W_A, C7_01400C_A, C7_01430C_A, C7_01490W_A, C7_01650W_A, C7_01670W_A, C7_01910C_A, C7_01960W_A, C7_01990C_A, C7_02010C_A, C7_02140W_A, C7_02160W_A, C7_02220C_A, C7_02370W_A, C7_02420C_A, C7_02450W_A, C7_02520W_A, C7_02530C_A, C7_02540W_A, C7_02610C_A, C7_02630W_A, C7_02660C_A, C7_02920W_A, C7_02960C_A,
C7_03030W_A, C7_03140W_A, C7_03150W_A, C7_03240W_A, C7_03260C_A, C7_03280C_A, C7_03310W_A, C7_03460W_A, C7_03560W_A, C7_03580C_A, C7_03590C_A, C7_03680W_A, C7_03730C_A, C7_03760W_A, C7_03820C_A, C7_03860W_A, C7_04090C_A, C7_04280C_A, CAN3, CAP1, CAS5, CAT1, CAT2, CAT8, CCC1,
CCE1, CCN1, CCP1, CDC15, CDC21, CDC27, CDC28, CDC34, CDC45, CDC48, CDC54, CDC68, CDR1, CDR11, CDR2, CDR3, CDR4, CEF1, CHK1, CHT1, CIP1, CIRT4B, CLB4, CMK1, CMK2,
CNH1, CPA1, CPA2, CPY1, CRD2, CRZ2, CR_00010C_A, CR_00040C_A, CR_00090C_A, CR_00110W_A, NGS1, CR_00220W_A, CR_00270C_A, CR_00370W_A, CR_00420W_A, CR_00470W_A, CR_00690C_A, CAB3, CR_01090W_A, CR_01220W_A, CR_01260W_A, CR_01280C_A, CR_01420W_A, CR_01630C_A, ACU1,
CR_01790C_A, CR_02060W_A, CR_02460W_A, CR_02500W_A, CR_02510W_A, CR_02670C_A, CR_02800C_A, ATG13, CR_02930W_A, CR_02940C_A, CR_02960W_A, CR_02970C_A, CR_03000C_A, CR_03220C_A, CR_03230W_A, CR_03310C_A, CR_03320C_A, CR_03440W_A, CR_03470W_A, CR_03480W_A, CR_03560W_A, CR_03580C_A, CR_03590C_A, CR_03620C_A, CR_03690W_A,
CR_03700C_A, CR_03710C_A, CR_03960C_A, ARP5, CR_04220C_A, CR_04270C_A, CR_04350C_A, CR_04490C_A, CR_04500C_A, CR_04710W_A, CR_04760C_A, CR_04820W_A, BIR1, CR_05460W_A, CR_05480W_A, CR_05500C_A, CR_05540C_A, CR_05710C_A, CR_05750W_A, CR_05770W_A, CR_05800C_A, CR_05860W_A, CR_05980W_A, CR_06010W_A, CR_06090W_A,
CR_06140W_A, CR_06230W_A, CR_06250W_A, CR_06260W_A, CR_06290C_A, CR_06310W_A, CR_06380C_A, HRD1, CR_06510W_A, CR_06550C_A, YBH3, CR_06570C_A, CR_06580W_A, CR_06620W_A, CR_06690C_A, SPC97, CR_06770C_A, CR_06820W_A, CR_06920W_A, CR_07080W_A, CR_07160C_A, CR_07250C_A, CR_07480W_A, CR_07700W_A, CR_07740W_A,
CR_07780W_A, CR_07820W_A, CR_07830C_A, CR_07840C_A, CR_07850W_A, CR_07910C_A, CR_07940W_A, CR_08000C_A, CR_08050C_A, CR_08200C_A, CR_08310C_A, CR_08350W_A, CR_08420W_A, CR_08650C_A, CR_08670C_A, CR_08830W_A, CR_08920W_A, CR_09010C_A, CR_09060W_A, CR_09070C_A, CR_09100C_A, CR_09140C_A, CR_09460C_A, CR_09610C_A, CR_09700W_A,
CR_09810W_A, CR_09830W_A, CR_09990W_A, CR_10060W_A, CR_10190C_A, CR_10200W_A, CR_10230W_A, CR_10310W_A, CR_10440W_A, CR_10510W_A, CR_10630W_A, CR_10640W_A, CR_10810C_A, CSC25, CSH1, CSO99, CSP2, CSP37, CST5, CTA1, CTA4, CTA7, CTF5, CTN1, CTN3,
CTP1, CUE5, CYB2, DAC1, DAD1, DAG7, DAK2, DAL5, DAL52, DAL7, DAL9, DAM1, DAO2, DCP2, DDC1, DDI1, DDR48, DEM1, DIT1, DIT2, DLD1, DLD2, DNA2, DOA1, DOA4,
DOT5, DOT6, DPP1, DQD1, DRE2, DSL1, DUG3, DUN1, DUO1, DUR1,2, DUR32, DUR4, DUR7, ECI1, ECM15, ECM17, ECM22, ECM29, ECM3, ECM331, ECM38, ECM4, ECM42, EFH1, EHD3,
ESA1, ETR1, FAA2, FAA2-1, FAA2-3, FAA21, FAA4, FAB1, FAD1, FBA1, FCY23, FCY24, FEN1, FEN12, FGR13, FGR14, FGR2, FGR22, FGR28, FGR50, FGR51, FGR6-1, FGR6-10, FGR6-3, FGR6-4,
FHL1, FLO8, FMO1, FMP45, FOX2, FOX3, FRP3, FRP5, FUN31, FUR4, GAD1, GAL102, GAL4, GAP4, GAT1, GCA1, GCA2, GCN4, GCN5, GDB1, GIN1, GIT2, GLK1, GLK4, GLN3,
GLO2, GLT1, GLX3, GOA1, GOR1, GPD1, GPD2, GPH1, GPM2, GPT1, GPX3, GRE2, GRE3, GRP2, GRR1, GSC1, GSG1, GSL1, GSL2, GST2, GST3, GTR1, GTT1, GTT11, GTT12,
GTT13, GYP7, GYP8, HAK1, HAL21, HAL22, HAM1, HAP2, HBR2, HCM1, HEM1, HEM2, HEX1, HEX3, HGT1, HGT12, HGT14, HGT17, HGT18, HGT19, HGT2, HGT3, HGT4, HGT5, HGT6,
HGT8, HGT9, HHO1, HHT1, HIR1, HIS1, HIS3, HIS4, HIS5, HIS7, HIT1, HNM1, BIO5, HNM4, HNT2, HOL4, HOM2, HOM3, HOM6, HOS1, HPD1, HSE1, HSL1, HSM3, HSP104,
HSP12, HSP21, HSP70, HSP78, HTB1, HXK1, HXK2, HXT5, HYR3, HYU1, ICL1, IDP1, IFA21, IFD3, IFD6, IFE1, IFE2, IFF4, IFF5, IFF6, IFG3, IFH1, IFM3, IFR1, IFU5,
IHD2, ILS1, ILV1, ILV2, ILV3, ILV5, ILV6, IME2, INO4, IRR1, ISC1, IST1, IST2, ISU1, ITR1, JAB1, JEN1, JEN2, KAR3, KIP1, KNS1, KRE6, KTR4, LAG1, LAP3,
LAP4, LAP41, LCB4, LEU1, LEU2, LEU4, LEU42, LIG1, LIP1, LIP4, LIP5, LIP8, LPG20, LPI9, LPT1, LRO1, LYP1, LYS1, LYS12, LYS14, LYS142, LYS144, LYS2, LYS22, LYS4,
LYS9, MAL2, MBF1, MCD1, MDH1-3, MDM10, MDR1, MDS3, MEC3, MEP1, MES1, MET1, MET10, MET13, MET14, MET15, MET2, MET28, MET3, MET4, MID1, MIF2, MIG1, MIH1, MIS12,
MLH1, MLS1, MNN22, MNN23, MNN26, MNN4, MNR2, MOH1, MPH1, MRF1, MRR2, MRV1, MRV2, MSH2, MSH6, MSN4, MTLALPHA2, MTW1, MUB1, MXR1, NAD1, NAG1, NAR1, NBN1, NBP35,
NCE103, NCR1, NGG1, NGT1, NHX1, NIP100, NIT2, NIT3, NOT4, NPL4, NPR1, NRG1, NTG1, NTH1, NUF2, OAC1, OBPALPHA, OGG1, OP4, OPT2, OPT3, OPT4, OPT8, OSM2, OXR1,
OYE2, OYE22, OYE32, PAD1, PCD1, PCL1, PCL2, PCL5, PDC11, PDE1, PDK2, PDS5, PDX3, PEP12, PEX1, PEX11, PEX12, PEX13, PEX14, PEX17, PEX2, PEX22, PEX4, PEX5, PEX7,
PFK1, PFK2, PFK26, PGA17, PGA25, PGA32, PGA4, PGA58, PGA6, PGI1, PGK1, PHM5, PHO114, PHO81, PHO86, PHR3, PIL1, PKH2, PLB1, PLB5, PLC1, PLC2, PMI1, PMS1, PNC1,
PNG2, PNP1, POB3, POL1, POL3, POL32, POS5, POT1, POT1-2, POX1, POX1-3, PPH3, PPT2, PPZ1, PR26, PRA1, PRB1, PRC2, PRC3, PRE1, PRE10, PRE2, PRE3, PRE5, PRE9,
PRI2, PRN2, PRN3, PRN4, PRO1, PRO2, PRP13, PRP45, PRX1, PRY1, PSA2, PSD1, PSF2, PSF3, PSP1, PST1, PST2, PTR3, PUP1, PUP2, PUP3, PUT3, PXA1, PXP2, PYC2,
QDR1, QDR3, RAD1, RAD10, RAD14, RAD16, RAD2, RAD3, RAD51, RAD53, RAD57, RAD7, RAM2, RBR1, RBR2, RFA1, RGD1, RGS2, RHB1, RHD1, RIA1, RIB4, RIM15, RIM20, RIM8,
RIM9, RNH1, RNH35, RNR1, RNR21, RNR22, ROD1, ROT2, RPD31, RPN1, RPN10, RPN2, RPN3, RPN4, RPN5, RPN6, RPN8, RPS27A, RPT1, RPT2, RPT4, RPT5, RPT6, RSN1, SAC7,
SAP1, SAP10, SAP98, SAP99, SAS3, SBA1, SCL1, SCT2, SCW4, SEC10, SEC3, SEO1, SER1, SER33, SFC1, SGE1, SGO1, SGS1, SGT2, SHP1, SIS1, SKN2, SKN7, SLA1, SLA2,
KER1, SMC1, SMC2, SMC3, SMC4, SMC6, SMM1, SNF1, SNX4, SOD1, SOD3, SOK1, SPC34, SPC98, SPE2, SPO72, SPR28, SPS20, SPT14, SPT23, SRD1, SRR1, SRV2, SST2, SSU1,
SSU81, SSY5, STE13, STE23, STF2, STR2, STT4, SUA72, SUL2, SWE1, SWI4, SYG1, TAF145, TAF4, TBP1, TEA1, TEP1, TES15, TFA1, TFC4, TFS1, THI6, THR1, THR4, TIP20,
TNA1, TOK1, TOP2, TOR1, TPK2, TPS1, TPS2, TPS3, TRM12, TRP2, TRP3, TRP4, TRP5, TRP99, TRX1, TRY2, TRY4, TRY5, TRY6, TSC11, TTR1, TUS1, TYE7, UBA1, UBA4,
UBC15, UBC8, UBI4, UBP6, UCF1, UGA1, UGA2, UGA3, UGA4, UGA6, UGP1, ULP2, VCX1, VID27, VPS13, VPS15, VPS2, VPS20, VPS21, VPS22, VPS27, VPS34, VPS4, VPS41, VPS52,
VPS70, VPS8, VRP1, VTC4, WAL1, WH11, WOR2, WSC1, WSC4, XOG1, XUT1, XYL2, YAF9, YBP1, YCF1, YCG1, YHB4, YHM2, YIM1, YKE2, YKU80, YMC2, YOR1, YOX1, YWP1,
ZCF10, ZCF14, ZCF16, ZCF18, ZCF19, ZCF22, ZCF24, ZCF25, ZCF26, ZCF28, ZCF32, ZCF38, ZCF39, ZCF4, ZCF5, ZCF6, ZCF9, ZNC1, ZRT2, ZSF1, ZWF1

RNA-seq analysis - WT vs TF Deletion (indirect evidence; PMID 32094252). Strain SC5314. Condition: Grown on YNBA supplemented with  glucose for 1 h at 37°C in a shaking incubator (180 rpm). Transcription factor gene deletion. Genes positively regulated (526):
AAT1, ABP1, ADE1, ADE17, AGE1, AIP2, ALD5, ALP1, ALT1, APE2, APL4, APL5, ARF3, ARG2, ARO10, ARO3, ARO4, ARO8, ASN1, ASR3, ATF1, ATP6, ATP8, ATP9, AUT7,
AYR2, BBC1, BIG1, BIO2, BUL4, BZZ1, C1_00420W_A, C1_00530C_A, C1_01490W_A, C1_01750W_A, C1_02040C_A, C1_02060W_A, C1_02500W_A, PMP5, C1_02970W_A, C1_03040W_A, C1_03140W_A, C1_03330C_A, C1_03490W_A, C1_03720C_A, C1_04700C_A, C1_04850C_A, C1_04910C_A, C1_04930C_A, C1_05320C_A,
C1_06190C_A, C1_06200W_A, C1_06420C_A, C1_06560W_A, C1_06660W_A, C1_07220W_A, C1_08490W_A, C1_09650W_A, C1_09780C_A, C1_10110W_A, C1_10140C_A, C1_10320W_A, C1_10500W_A, C1_10820C_A, C1_11020W_A, C1_11200W_A, C1_11530C_A, C1_11580W_A, C1_11850W_A, C1_12070C_A, C1_12710C_A, C1_13130C_A, C1_13270W_A, C1_14320C_A, C1_14350W_A,
C1_14530W_A, C2_00590W_A, C2_00740C_A, C2_00940W_A, C2_01450C_A, C2_01630W_A, C2_01750C_A, C2_01900C_A, C2_01920C_A, C2_01930C_A, C2_02260W_A, C2_02410W_A, SDH8, C2_03340W_A, C2_03970W_A, C2_04100W_A, C2_05560W_A, C2_05640W_A, OSH4, C2_05770W_A, C2_05860C_A, C2_06320W_A, CIS302, SKY2, C2_06800C_A,
C2_07080C_A, C2_07140W_A, C2_07270W_A, C2_07650C_A, C2_08850C_A, C2_09030W_A, C2_09560C_A, C2_09780C_A, C2_10000C_A, C2_10010C_A, C2_10050W_A, C3_00010C_A, C3_00030C_A, C3_01510W_A, C3_01800C_A, C3_01820W_A, C3_01950C_A, C3_02080W_A, YSY6, C3_03080W_A, C3_03370C_A, C3_03440C_A, C3_03510C_A, C3_04130W_A, C3_04210W_A,
C3_04330C_A, C3_04350C_A, C3_04420W_A, C3_04720C_A, C3_04780C_A, C3_04790W_A, C3_04970C_A, C3_05080W_A, C3_05090C_A, C3_05250C_A, C3_05280C_A, C3_05360C_A, C3_05990C_A, C3_06610W_A, C3_06670C_A, C3_06690C_A, C3_06730W_A, C3_06920W_A, C3_07770C_A, C3_07820W_A, C4_00230W_A, C4_00500W_A, C4_00530C_A, C4_00710W_A, C4_00840W_A,
C4_01300W_A, C4_01340W_A, C4_01960C_A, C4_02460W_A, C4_02620C_A, C4_02770C_A, C4_02930W_A, C4_03190W_A, AIF1, C4_03460C_A, C4_03690C_A, C4_04180C_A, C4_04280C_A, C4_04380C_A, C4_04440W_A, C4_04720W_A, C4_04980W_A, C4_05080C_A, C4_05380C_A, C4_05390W_A, C4_05440C_A, SEG1, C4_05730W_A, C4_05900C_A, C4_06440C_A,
C4_06650W_A, C4_06740C_A, MNN46, C5_00080C_A, C5_00170W_A, C5_00750C_A, C5_01350W_A, C5_01420W_A, C5_01900C_A, C5_01980C_A, C5_02110W_A, SRG1, C5_02390C_A, C5_02510C_A, C5_02520W_A, C5_02800C_A, C5_02920W_A, C5_03140C_A, C5_03150W_A, C5_03480C_A, C5_03490C_A, C5_03880C_A, C5_03980W_A, C5_04150C_A, C5_04310W_A,
C5_04320C_A, C5_04330W_A, C5_04420W_A, C5_04470C_A, C5_04870W_A, C5_05020C_A, C5_05040W_A, C5_05440C_A, C6_00310W_A, AIP5, C6_01420C_A, C6_01460C_A, C6_01940W_A, C6_02030C_A, C6_02210W_A, C6_02330W_A, C6_03320W_A, C6_03470W_A, CCZ1, C6_03780C_A, C6_03960W_A, C6_04400W_A, C6_04550C_A, C7_00130W_A, INP52,
C7_00680W_A, C7_01230C_A, C7_01480W_A, C7_01700W_A, MCP1, C7_03240W_A, C7_03350C_A, C7_03480W_A, C7_03650W_A, C7_04000W_A, C7_04120W_A, C7_04210C_A, C7_04240C_A, C7_04280C_A, CAN2, CAP4, CBP1, CDR11, CEK1, CFL2, CHA1, CHS5, CM_00220W, CM_00230W, CM_00240W,
CM_00250W, CM_00340W, CNT, COB, COX1, COX2, COX3A, COX3B, CPH1, CRD2, CR_00110W_A, CR_00290W_A, CR_00990W_A, GPI15, CR_01490C_A, CR_01720W_A, CR_01770C_A, CR_02060W_A, CR_02260C_A, CR_02880W_A, ATG13, CR_03000C_A, CR_03620C_A, CR_03960C_A, SEC63,
CR_04490C_A, CR_04680C_A, CR_04850C_A, CR_04860C_A, CR_05310W_A, CR_05500C_A, CR_05800C_A, CR_06020W_A, CR_06170W_A, CR_06270W_A, HRD1, CR_06500C_A, CR_06510W_A, CR_06690C_A, CR_06790C_A, CR_07640C_A, CR_07740W_A, CR_08130W_A, CR_08350W_A, CR_08420W_A, CR_08610W_A, CR_09090C_A, CR_09230C_A, CR_09330C_A, UBC7,
CR_09610C_A, CR_09700W_A, GNP2, CR_10020C_A, CR_10170C_A, CR_10230W_A, CSP37, CTM1, CUP1, CYR1, DAC1, DAG7, DAO1, DAO2, DCK1, DLD1, DOG1, DPM1, DPM2, DPM3, DPP1, DQD1, EBP1, ECM15, ECM4,
ERV29, ERV46, FAD1, FAV1, FAV2, FCR1, FCY23, FCY24, FGR34, FGR38, FMA1, FRE30, FTH1, GAP1, GAP2, GAP5, GAP6, GCV1, GCV2, GCV3, GDH2, GEA2, GIT1, GLO3, GLY1,
GNP1, GPA2, GPR1, GYP1, GZF3, HAC1, HAT1, HET1, HGT1, HGT20, HGT5, HIP1, HIS1, HIS4, HIS5, HIS7, HMX1, HOM2, HRT2, HSE1, HSM3, HSP12, HWP2, IFG3, IFR2,
IHD1, IML2, INO1, ISN1, ITR1, ITS2, JEM1, KAR2, KEX2, KIS2, KRE5, LAP4, LHS1, LIP5, LIP8, LMO1, LYS1, MBF1, MCA1, MDL1, MEA1, MMD1, MNN12, MNT1, MNT4,
MRP8, MSB2, MUM2, MUP1, MVB12, MYO2, NAD1, NAD2, NAD3, NAD4, NAD5, NAG3, NIF3, NIT3, NUP, OFI1, OPT1, OPT4, OPT6, OPT7, OSH3, OST1, OYE23, PAD1, PDI1,
PEX19, PEX22, PEX5, PGA46, PGA54, PGA63, PHO100, PHO112, PHO113, PHO4, PHO85, PHR1, PMT1, PMT2, PMT4, PRC2, PRD1, PRE2, PRP13, PRR2, PSD2, PST1, PTR22, PXA1, PXA2,
RAC1, RBT7, RCT1, RDI1, RDN18, RDN5, RDN58, RET2, RHO3, RIM20, ROB1, RPR1, RRNL, RRNS, RSR1, RTA2, RTA4, SAM4, SAP2, SAP8, SCR1, SEC12, SEC13, SEC18, SEC20,
SEC23, SEC24, SEC61, SEC62, SEC72, SEC8, SEC9, SEO1, SER1, SHP1, SIT1, SMP2, SNF1, SNG4, SNO1, SNZ1, SPC2, SPC3, SRO77, SRP101, SRV2, SSY1, STB3, STB5, STE50,
STP1, STP4, STT3, STT4, STV1, SUA72, SYN8, TEC1, TEF4, TFS1, TIP20, TLO34, TUS1, UGA32, UGP1, VPS2, WOR4, YAK1, YHB5, YKT6, YPT31, YSA1, YUH2, ZCF38, ZDS1,
ZFU2

Systematic name: C2_04060C_A
Product: Ssy1p
